Defective CD320 causes MMATC

Organism: Homo sapiens
Source: Reactome R-HSA-3359485

Defects in CD320 cause methylmalonic aciduria type TCblR (MMATC aka methylmalonic aciduria; MIM:613646) resulting in elevated methylmalonic acid (MMA) and homocysteine (HCYS) in newborns (Quadros et al. 2010).
PMID: 20524213

Part of: Defects in cobalamin (B12) metabolism

Steps:

Step 1: Defective CD320 does not transport extracellular TCII:Cbl to endosome
Failed reaction: it does not take place, and no products form. Normal inputs: TCN2:Cbl [extracellular region] + CD320 E88del [plasma membrane]
The ubiquitously-expressed CD320 antigen (CD320 aka transcobalamin receptor, TCblR) internalises TCII:Cbl by endocytosis after binding to it (Quadros et al. 2009, Quadros et al. 2005). Defects in CD320 cause methylmalonic aciduria type TCblR (MMATC aka methylmalonic aciduria; MIM:613646). Quadros et al. identified a homozygous single codon deletion, c.262_264GAG, resulting in the loss of a glutamic acid residue at position 88 in the low-density lipoprotein receptor type A-like domain leading to elevated methylmalonic acid (MMA) in newborns (Quadros et al. 2010).
Where:
  TCN2:Cbl = complex of Cbl, TCN2
  Cbl = cob(III)alamin
  CD320 E88del: with Deletion of residues 88 to 88
PMID: 18779389, 20524213, 15652495

Members (2): CD320, TCN2